Organism: Homo sapiens
Source: PhosphoSitePlus regulatory sites

Modified sites with a known effect (2):
- S243 phosphorylation: CNLSRVDsTTCLFPV | function: O-GlcNAc glycosylation; enzymatic activity, inhibited | process: cell differentiation, induced | note: promotes angiogenesis | PMID 19170765; 28008135
- S261 phosphorylation: CNLSRVDsTTCLFPV | function: enzymatic activity, induced | PMID 17941647

Protein: GFPT1 (glutamine--fructose-6-phosphate transaminase 1)
Protein type: Amino Acid Metabolism - alanine, aspartate and glutamate; Carbohydrate Metabolism - amino sugar and nucleotide sugar; EC 2.6.1.16; Transferase
UniProt: Q06210
